# CueR regulon

Organism: Actinobacillus pleuropneumoniae serovar 7 str. AP76
Source: RegPrecise 3
Regulator type: Transcription factor
Regulation mode: activator (repressor)
Size: 4 genes in 2 operons
Method: comparative genomics reconstruction; positions are relative to the first gene's start codon

Regulated operons:
- cueR. Site: TCCTTAACCCTAGGTTAAGGT at -35 (score 4.8). Genes: cueR (APP7_1312): Copper-responsive transcriptional regulator, MerR family.
- COG3019-copA0-copA. Site: ACCTTAACCTAGGGTTAAGGA at -71 (score 4.8). Genes: COG3019 (APP7_1313): putative metal-binding protein; copA0 (APP7_1314): truncated copper-transporting P-type ATPase; copA (APP7_1315): Copper-translocating P-type ATPase (EC 3.6.3.4).

Biological process: Copper resistance
Effector: Copper ion, (Cu+)
Regulator family: MerR
Regulator locus tag: APP7_1312
Regulog: CueR - Pasteurellales
